A compound

[Properties]
  Formula: C13H10O3
  Exact mass: 214.0630
  Mol weight: 214.22

[Reactions]
  Bis(4-hydroxyphenyl)methanol <=> this compound (R09103, EC 1.1.-.-)
  this compound <=> 4-Hydroxyphenyl-4-hydroxybenzoate (R09104, EC 1.14.-.-)

[Pathways]
  Bisphenol degradation (map00363)
  Microbial metabolism in diverse environments (map01120)

This compound is 4,4'-Dihydroxybenzophenone.
KEGG compound C14220

[Cross-references]
  CAS: 611-99-4
  PubChem: 7847030
  ChEBI: 34365
  PDB-CCD: DBE[PDBj]
  J-GLOBAL: J39.681H
